FAM50B (Homo sapiens): relations recorded in Comparative Toxicogenomics Database
Gene-to-gene relations here were derived automatically, often by joining two papers through a shared chemical. They need not mean that one gene acts on the other.

FAM50B has its expression controlled by INS [PMID 28628672].
FAM50B is affected by (-)-epigallocatechin 3-gallate [PMID 22079256]; 3-isobutyl-1-methyl-7H-xanthine [PMID 28628672]; 4,4'-sulfonyldiphenol [PMID 31601247]; Arsenic [PMID 27838757]; acrolein [PMID 32699268]; alpha-pinene [PMID 32699268]; benzo[a]pyrene [PMID 27901495]; bisphenol A [PMID 28628672, 31601247]; cisplatin [PMID 27392435]; dexamethasone [PMID 28628672]; entinostat [PMID 27188386]; indometacin [PMID 28628672]; ozone [PMID 32699268]; potassium chromate [PMID 22079256]; sodium arsenite [PMID 34032870]; temozolomide [PMID 31758290]; valproic acid [PMID 23179753, 25979313, 29154799]; volatile organic compound [PMID 32699268].